Data on one enzyme class from the literature (BRENDA) (part 2 of 2)
Natural substrates and products in Vitis vinifera: geraniol + NADP+ <=> geranial + NADPH [Luan 2005]; determination and analysis, including isomerization steps, of the d6-geraniol metabolism in Vitis vinifera fruit mesocarp, overview [Luan 2005]
Substrates and products in Vitis vinifera: nerol + NADP+ <=> neral + NADPH + H+ [Luan 2005]
Cofactors in Vitis vinifera: NADP+ [Luan 2005]; NADPH [Luan 2005]
Source tissue in Vitis vinifera: fruit (mesocarp) [Luan 2005]; mesocarp [Luan 2005]
Natural substrates and products in Castellaniella defragrans: geraniol + NADP+ -> geranial + NADPH + H+ [Usami 2018]; nerol + NADP+ -> neral + NADPH + H+ [Usami 2018]
Cofactors in Castellaniella defragrans: NADP+ [Usami 2018]
Subunits in Castellaniella defragrans: x * 38000, SDS-PAGE [Usami 2018]; x * 38272, calculated from amino acid sequence [Usami 2018]
Cloning in Castellaniella defragrans: expressed in Acinetobacter sp. Tol 5 [Usami 2018]
Subunits in Backhousia citriodora: x * 41000, SDS-PAGE, x * 40870, calculated [Saito 2011]
Molecular weight in Backhousia citriodora: 40870 Da (x * 41000, SDS-PAGE, x * 40870, calculated) [Saito 2011]; 41000 Da (x * 41000, SDS-PAGE, x * 40870, calculated) [Saito 2011]
Crystal structure in Backhousia citriodora: to 2.3 A resolution, space group P21212 [Saito 2011]
Cloning in Backhousia citriodora: expression in Escherichia coli [Saito 2011]
Function in Ocimum americanum: enzyme three-dimensional structure modelling and binding site prediction, overview [Wany 2013]; physiological function (the single enzyme geraniol dehydrogenase (GDH) is responsible for the degradation of geraniol, nerol, citronellol and related compounds) [Wany 2013]
Source tissue in Ocimum americanum: leaf [Wany 2013]
Cloning in Ocimum americanum: gene OaGDH, DNA and amino acid sequence determination and analysis, DNA isolation and purification method optimization, geno- and chemotyping [Wany 2013]
Natural substrates and products in Perilla frutescens var. hirtella 87: geraniol + NADP+ -> geranial + NADPH + H+ [Sato-Masumoto 2014]; geraniol + NADP+ <=> geranial + NADPH + H+ [Sato-Masumoto 2014]; the overall reaction from geranyl diphosphate to citral is performed in vitro using geraniol synthase and GeDH from Perilla to form a large proportion of citral and relatively little geraniol as reaction products [Sato-Masumoto 2014]
Substrates and products in Perilla frutescens var. hirtella 87: geranial + NADPH + H+ <=> geraniol + NADP+ [Sato-Masumoto 2014]; geranial + NADPH + H+ <=> nerol + NADP+ (product: PcGeDH can reduce citral to geraniol and nerol when NADPH is added as cofactor, but not when NADP+ is the cofactor. PcGeDH can catalyze either oxidation or reduction. Oil component identification by gas mass spectrometry) [Sato-Masumoto 2014]
Natural substrates and products in Perilla frutescens 32: geraniol + NADP+ -> geranial + NADPH + H+ [Sato-Masumoto 2014]; the overall reaction from geranyl diphosphate to citral is performed in vitro using geraniol synthase and GeDH from Perilla to form a large proportion of citral and relatively little geraniol as reaction products. Oil component identification by gas mass spectrometry [Sato-Masumoto 2014]
Natural substrates and products in Perilla frutescens var. hirtella 5031: geraniol + NADP+ -> geranial + NADPH + H+ [Sato-Masumoto 2014]
Substrates and products in Perilla frutescens var. hirtella 5031: the overall reaction from geranyl diphosphate to citral is performed in vitro using geraniol synthase and GeDH from Perilla to form a large proportion of citral and relatively little geraniol as reaction products. Oil component identification by gas mass spectrometry [Sato-Masumoto 2014]

Enzyme: EC 1.1.1.183: geraniol dehydrogenase (NADP+).
Protein in Vitis vinifera: cv. Scheurebe [Luan 2005]
Protein in Castellaniella defragrans: studied in [Usami 2018]
Names used in Castellaniella defragrans: geoA [Usami 2018]
Protein in Backhousia citriodora: studied in [Saito 2011]
Names used in Backhousia citriodora: GeDH [Saito 2011]
Protein in Ocimum americanum: I3WEV0 (Ocimum americanum accessions belong to the geranial/neral chemotype) [Wany 2013]
Names used in Ocimum americanum: GDH [Wany 2013]; OaGDH [Wany 2013]
Protein in Perilla frutescens var. hirtella 87: K9RZL7 (C type) [Sato-Masumoto 2014]
Protein in Perilla frutescens 32: K9S1J6 (PA type) [Sato-Masumoto 2014]
Protein in Perilla frutescens var. hirtella 5031: K9S0X0 (SF type) [Sato-Masumoto 2014]

References:
[Luan 2005] Luan, F.; Mosandl, A.; Muench, A.; Wuest, M. Metabolism of geraniol in grape berry mesocarp of Vitis vinifera L. cv. Scheurebe: demonstration of stereoselective reduction, E/Z-isomerization, oxidation and glycosylation (2005), Phytochemistry, 66, 295-303.
[Saito 2011] Saito, Y.; Ito, S.; Koltunow, A.M.; Sakai, H. Crystallization and preliminary X-ray analysis of geraniol dehydrogenase from Backhousia citriodora (lemon myrtle) (2011), Acta Crystallogr. Sect. F, 67, 665-667.
[Wany 2013] Wany, A.; Kumar, A.; Nigam, V.; Pandey, D. Isolation and in silico characterization of geraniol dehydrogenase encoding gene using modified DNA extraction protocol from American Basil (Ocimum americanum L.) (2013), Int. J. Pharm. Bio. Sci., 4, B365-B379.
[Sato-Masumoto 2014] Sato-Masumoto, N.; Ito, M. Two types of alcohol dehydrogenase from Perilla can form citral and perillaldehyde (2014), Phytochemistry, 104, 12-20.
[Usami 2018] Usami, A.; Ishikawa, M.; Hori, K. Heterologous expression of geraniol dehydrogenase for identifying the metabolic pathways involved in the biotransformation of citral by Acinetobacter sp. Tol 5 (2018), Biosci. Biotechnol. Biochem., 82, 2012-2020 .